Organism: Homo sapiens

Complexes listed under this subunit:
1. [this subunit] x2 [PDB; PDB:1nr2, PDB:1nr4, PDB:5wk3]

Subunit: CCL17